Lgals3 (MGI:MGI:96778)
Organism: Mus musculus
Type: Gene Ontology causal activity model

Annotated activities:
- Lgals3 acts causally upstream of or within skeletal system development (results in development of metatarsal bone) [genetic interaction: PMID 15800063]
- Lgals3 acts causally upstream of or within extracellular matrix organization (occurs in metatarsal bone) [genetic interaction: PMID 15800063]
- Lgals3 has protein binding; input Q9QXA1 [physical interaction: PMID 10745073]
- Lgals3 has protein binding; input Cubn [physical interaction: PMID 11856751]
Other statements:
- Lgals3 (located in cytoplasm) [direct assay: PMID 11856751]
- Lgals3 (located in external side of plasma membrane) [direct assay: PMID 23460747]
- Lgals3 (located in extracellular matrix (part of metatarsal bone)) [direct assay: PMID 15800063]
- Lgals3 (located in glial cell projection) [direct assay: PMID 20826656]
- Lgals3 (located in nucleus) [direct assay: PMID 10745073]